EC 2.4.1.23: sphingosine beta-galactosyltransferase

Reaction catalysed:
- sphing-4-enine + UDP-alpha-D-galactose = beta-D-galactosyl-(1<->1)-sphing-4-enine + UDP + H(+)
Other names: psychosine--UDP galactosyltransferase
Class: Transferases (EC 2.-.-.-) > Glycosyltransferases (EC 2.4.-.-) > Hexosyltransferases (EC 2.4.1.-)
Rhea reactions: sphing-4-enine + UDP-alpha-D-galactose = beta-D-galactosyl-(1<->1)-sphing-4-enine + UDP + H(+) (RHEA:19485)
